Organism: Homo sapiens
Source: DisGeNet, disease

Members (6):
AGTR1, CDKN1B, DRD2, GH1, IGF1, PRL

Category: Pituitary Neoplasms